rpoE regulon
Escherichia coli str. K-12 substr. MG1655, Abasy Atlas

Regulator gene: b2573, RNA polymerase sigma factor RpoE

Activated targets (122):
- rsmA (b0051), 16S rRNA m62A1518,m62A1519 dimethyltransferase: weak evidence
- rseP (b0176), RseP zinc protease, signal peptide peptidase: strong evidence
- rseB (b2571): strong evidence
- rseC (b2570), SoxR and σE factor regulatory protein RseC: strong evidence
- rseA (b2572), anti-sigma factor: strong evidence
- rflP, anti-FlhDC factor RflP: weak evidence
- clpX (b0438), ClpX: strong evidence
- skp (b0178), periplasmic chaperone: strong evidence
- yhjJ (b3527), predicted zinc-dependent peptidase: strong evidence
- sgbE (b3583), L-ribulose-5-phosphate 4-epimerase: strong evidence
- wzb (b2061), protein-tyrosine phosphatase: strong evidence
- wzc (b2060), protein-tyrosine kinase: strong evidence
- wza (b2062), lipoprotein required for capsular polysaccharide translocation through the outer membrane: strong evidence
- psd (b4160), phosphatidylserine decarboxylase, proenzyme: strong evidence
- plsB (b4041), glycerol-3-phosphate acyltransferase: strong evidence
- ptsN (b3204), phosphotransferase system enzyme IIA, regulation of potassium transport: strong evidence
- gspB (b3322), calcium-binding protein required for initiation of chromosome replication: strong evidence
- gspA (b3323), general secretory pathway component, cryptic: strong evidence
- yieE (b3712), predicted phosphopantetheinyl transferase: strong evidence
- yeaY (b1806), predicted lipoprotein: strong evidence
- yieF (b3713), chromate reductase monomer: strong evidence
- eptB (b3546), phosphoethanolamine transferase EptB: strong evidence
- yfgD (b2495), predicted oxidoreductase: strong evidence
- waaF (b3620), ADP-heptose:LPS heptosyltransferase II: strong evidence
- rnhB (b0183), RNAse HII,  degrades RNA of DNA-RNA hybrids: strong evidence
- waaL (b3622), O-antigen ligase: strong evidence
- yfeX (b2431), porphyrinogen peroxidase: strong evidence
- hcr (b0872), NADH oxidoreductase: strong evidence
- hcp (b0873), hybrid-cluster protein: strong evidence
- ybaB (b0471), conserved DNA-binding protein: strong evidence
- opgG (b1048), periplasmic protein associated with synthesis of osmoregulated periplasmic glucans (OPGs): strong evidence
- dolP, division and outer membrane stress-associated lipid-binding lipoprotein: strong evidence
- opgH (b1049), membrane glycosyltransferase; synthesis of osmoregulated periplasmic glucans (OPGs): strong evidence
- sixA (b2340), phosphohistidine phosphatase: strong evidence
- ytfJ (b4216), conserved protein: strong evidence
- prfB (b2891), peptide chain release factor RF2: strong evidence
- mzrA (b3096), MzrA: strong evidence
- hokE (b4415), HokE: weak evidence
- rpoE (b2573), RNA polymerase, sigma 24 (sigma E) factor: strong evidence
- rpoD (b3067), RNA polymerase, sigma 70 (sigma D) factor: strong evidence
- rpoH (b3461), RNA polymerase, sigma 32 (sigma H) factor: strong evidence
- uspD (b3923), stress protein involved in resistance to UV irradiation: strong evidence
- rpoN (b3202), RNA polymerase, sigma 54 (sigma N) factor: strong evidence
- recJ (b2892), RecJ: strong evidence
- yicJ (b3657), YicJ GPH transporter: strong evidence
- yicI (b3656), α-xylosidase: strong evidence
- uppP (b3057), undecaprenyl pyrophosphate phosphatase: strong evidence
- sbmA (b0377), peptide antibiotic/peptide nucleic acid transporter: strong evidence
- yqjA (b3095), membrane transport protein; required for proton-motive force (PMF) dependent drug efflux: strong evidence
- lpxB (b0182), LpxB: strong evidence
- lpxD (b0179), UDP-3-O-(3-hydroxymyristoyl)glucosamine N-acyltransferase: strong evidence
- bepA (b2494), chaperone/protease involved in the maintenance of OM integrity: strong evidence
- micA, MicA: strong evidence
- recR (b0472), recombination and repair: strong evidence
- ibaG (b3190), predicted DNA-binding transcriptional regulator: weak evidence
- yggN (b2958), predicted protein: strong evidence
- apaH (b0049), diadenosine tetraphosphatase: weak evidence
- yfeK (b2419), predicted protein: strong evidence
- apaG (b0050), hypothetical protein: weak evidence
- yfeS (b2420), conserved protein: strong evidence
- sgbU (b3582), predicted L-xylulose 5-phosphate 3-epimerase: strong evidence
- yiiS (b3922), conserved protein: strong evidence
- yfeY (b2432), predicted outer membrane lipoprotein: strong evidence
- rzpD (b0556), DLP12 prophage; predicted murein endopeptidase: strong evidence
- degP (b0161), DegP: strong evidence
- bamD (b2595), Outer Membrane Protein Assembly Complex - BamD subunit: strong evidence
- bamE (b2617), Outer Membrane Protein Assembly Complex - BamE subunit: strong evidence
- lon (b0439), Lon: strong evidence
- bamA (b0177), Outer Membrane Protein Assembly Complex - BamA subunit: strong evidence
- bamB (b2512), Outer Membrane Protein Assembly Complex - BamB subunit: strong evidence
- bamC (b2477), Outer Membrane Protein Assembly Complex - BamC subunit: strong evidence
- ahpF (b0606), AhpF component: strong evidence
- mscM (b4159), mechanosensitive channel of miniconductance McsM monomer: strong evidence
- yaiW (b0378), surface exposed outer membrane lipoprotein: strong evidence
- narW (b1466), NarW, probable private chaperone for NarZ nitrate reductase subunit: strong evidence
- bhsA (b1112), outer membrane protein involved in copper permeability, stress resistance and biofilm formation: strong evidence
- malQ (b3416), amylomaltase/amylomaltase/amylomaltase: strong evidence
- greA (b3181), transcription elongation factor GreA: strong evidence
- fabZ (b0180), FabZ: strong evidence
- b4438, ncRNA: strong evidence
- der (b2511), 50S ribosomal subunit stability factor: strong evidence
- ftnB (b1902), predicted ferritin-like protein: strong evidence
- micL, ncRNA: strong evidence
- dnaE (b0184), DNA polymerase III, α subunit: strong evidence
- lpxA (b0181), LpxA: strong evidence
- yiaK (b3575), 2,3-diketo-L-gulonate reductase monomer: strong evidence
- yiaM (b3577), 2,3-diketo-L-gulonate:Na+ symporter - membrane subunit: strong evidence
- yiaL (b3576), conserved protein: strong evidence
- yiaO (b3579), 2,3-diketo-L-gulonate:Na+ symporter - periplasmic binding protein: strong evidence
- yiaN (b3578), 2,3-diketo-L-gulonate:Na+ symporter - membrane subunit: strong evidence
- rutR (b1013), RutR DNA-binding transcriptional dual regulator: strong evidence
- hldD (b3619), ADP-L-glycero-D-mannoheptose 6-epimerase: strong evidence
- rnlB (b2631), CP4-57 prophage; antitoxin of the RnlA-RnlB toxin-antitoxin system: strong evidence
- narV (b1465), nitrate reductase Z, γ subunit: strong evidence
- lyx (b3580), L-xylulose kinase: strong evidence
- sgbH (b3581), 3-keto-L-gulonate 6-phosphate decarboxylase: strong evidence
- tufA (b3339), elongation factor Tu: strong evidence
- rrrD (b0555), DLP12 prophage; lysozyme: strong evidence
- rapZ (b3205), RNase adaptor protein: strong evidence
- ygiM (b3055), predicted signal transduction protein (SH3 domain): strong evidence
- yidQ (b3688), conserved outer membrane protein: strong evidence
- fkpA (b3347), peptidyl-prolyl cis-trans isomerase; in protein folding: strong evidence
- dsbC (b2893), DsbC monomer: strong evidence
- hpf (b3203), hibernation promoting factor: strong evidence
- lhr (b1653), member of  ATP-dependent helicase superfamily II: strong evidence
- ydhK (b1645), conserved inner membrane protein: strong evidence
- ydhJ (b1644), conserved protein: strong evidence
- ydhI (b1643), predicted inner membrane protein: strong evidence
- lpxP (b2378), palmitoleoyl acyltransferase: strong evidence
- rfaC (b3621), ADP-heptose:LPS heptosyltransferase 1: strong evidence
- b4417, ncRNA: strong evidence
- yghF (b2970), predicted secretion pathway protein, C-type protein: strong evidence
- surA (b0053), peptidyl-prolyl cis-trans isomerase (PPIase): strong evidence
- pdxA (b0052), PdxA: strong evidence
- insK (b3558), IS150 conserved protein InsB: weak evidence
- ybfG (b0691), predicted protein: strong evidence
- essD (b0554), DLP12 prophage; predicted phage lysis protein: strong evidence
- fusA (b3340), elongation factor G: strong evidence
- lptD (b0054), outer membrane lipopolysaccharide transport and assembly complex - LptD subunit: strong evidence
- cca (b3056), fused tRNA nucleotidyltransferase / 2',3'-cyclic phosphodiesterase / 2' nucleotidase and phosphatase: strong evidence
- lptA (b3200), LptA: strong evidence
- lptB (b3201), LptB: strong evidence
